# Z-Z:C1b+*-*+P1a:*-*
KEGG reaction class RC02965 (atom-type changes at the reaction centre, the different atoms and the matched atoms)

[Substrate-product pairs]
  Selenophosphoric acid / L-Selenocysteinyl-tRNA(Sec)

[Reactions]
  O-Phosphoseryl-tRNA(Sec) + Selenophosphoric acid + H2O <=> L-Selenocysteinyl-tRNA(Sec) + 2 Orthophosphate (R08224)

[Pathways]
  Selenocompound metabolism (rn00450)
  Metabolic pathways (rn01100)

[Orthologs]
  O-phospho-L-seryl-tRNASec:L-selenocysteinyl-tRNA synthase [EC:2.9.1.2] (K03341)
